MNXR183426: protoheme,hydrogen-donor:oxygen oxidoreductase (beta-methene-oxidizing, hydroxylating)

Reaction: beta-staphylobilin + Fe(2+) + 4 A + carbon monoxide(1+) + 4 H2O = 4 AH2 + 4 O2 + Heme
Not balanced or not checked.
Compounds:
- beta-staphylobilin (MNXM1100364; chebi:74362), C33H32N4O7, charge -2, SMILES C=CC1=C(/C=C2\NC(=O)C(C=C)=C2C)NC(C(=O)C2=C(C)C(CCC(=O)[O-])=C(/C=C3\NC(=O)C(C)=C3CCC(=O)[O-])N2)=C1C
- Fe(2+) (MNXM1370983; chebi:29033), Fe, charge 2, SMILES [Fe+2]
- A (MNXM35; chebi:13193), H4*, charge 0, SMILES [H][*]([H])([H])[H]
- carbon monoxide(1+) (MNXM726638; chebi:58072), CHO, charge 1, SMILES [H]C#[O+]
- H2O (WATER; mnx:WATER), H2O, charge 0, SMILES [H]O[H]
- AH2 (MNXM1102421; seedM:cpd11610)
- O2 (MNXM735438; chebi:15379), O2, charge 0, SMILES O=O
- Heme (MNXM78362; seedM:cpd00028), C34H30FeN4O4, charge -2, SMILES C=CC1=C(C)C2=N/C1=C\C1=C(C)C(CCC(=O)[O-])=C3/C=C4\N=C(/C=C5/C(C)=C(C=C)/C(=C/2)N5[Fe]N13)C(C)=C4CCC(=O)[O-]

The same reaction in each source database:
- ModelSEED rxn40290 (protoheme,hydrogen-donor:oxygen oxidoreductase (beta-methene-oxidizing, hydroxylating)): 4 O2 + Heme + 4 AH2 = 4 H2O + CO + Fe+2 + 4 A + 15-Oxo-beta-bilirubin
